# CEP43
Type: protein
Organism: Homo sapiens
Identifier: O95684
Protein name: Centrosomal protein 43

Targets:
CEP43 is a component of FGFR1OP/CEP350 (complex). PMID 16314388
CEP43 up-regulates MAPRE1 by relocalization. PMID 16314388